SNCAIP (synuclein, alpha interacting protein)
Signalling relations curated in SPIKE. Organism: Homo sapiens.

Upstream: PRKN inhibits (-) SNCAIP by ubiquitination [Morris 2010, PMID 20418918]
Upstream: PRKN activates (+) SNCAIP. Extracted automatically from Kegg XML filespath:hsa05020
Interacts with: GET4 (IP) [PMID 16169070]; PTN (IP) [PMID 16169070, 16713569]; SH2D3C (IP) [PMID 16169070]; AGXT (IP) [PMID 16169070]; TLE5 (IP) [PMID 16169070, 16713569]